Relations of Homo sapiens DM1-AS in Comparative Toxicogenomics Database, through Pathway Commons

DM1-AS is affected by N-Nitrosopyrrolidine [PMID 32234424]; benzo[a]pyrene [PMID 32234424]; mono(2-ethylhexyl) phthalate [PMID 36695872]; sodium arsenite [PMID 34032870].